acetyl-CoA:alpha-L-rhamnopyranosyl-(1->2)-alpha-D-mannopyranosyl-(1->2)-alpha-D-mannopyranosyl-(1->3)-alpha-D-galactopyranosyl-diphospho-ditrans,octacis-undecaprenol 2IV-O-acetyltransferase
KEGG reaction R12738

Equation:
Acetyl-CoA + G13154 <=> CoA + G13155

Compounds:
  CoA (C00010, C21H36N7O16P3S)
  Acetyl-CoA (C00024, C23H38N7O17P3S)

Enzymes:
  alpha-L-Rha-(1->2)-alpha-D-Man-(1->2)-alpha-D-Man-(1->3)-alpha-D-Gal-PP-Und 2IV-O-acetyltransferase (EC 2.3.1.303)

Cross-references:
  RHEA: 66951
